Pathway figure: Astounding World of Glycans from Giant Viruses
Paper: The Astounding World of Glycans from Giant Viruses. Immacolata Speciale, et al. Chem Rev. 2022 Oct 26;122(20):15717-15766. PMC9614988, F5

Caption: UDP-α-d-GlcNAc biosynthetic pathway. The biosynthesis of UDP-α-d-GlcNAc occurs by different routes, with that from bacteria requiring fewer enzymatic steps. Both pathways start from Fru-6P. Members of the five clades of the Mimivirus genus encode all the enzymes in the eukaryotic biosynthetic pattern, except for the GlcNAc-6P to GlcNAc-1P phosphomutase, which is likely encoded by an unknown viral enzyme or by the host (ND: not defined). APMV (prototype of A clade) is the only virus for which the activity of each enzyme (annotated in bold) has been experimentally validated: L619, L316, and R689. L619 and L316 are close to their eukaryotic counterpart, while R689 appears to be of prokaryotic origin. The activities of the enzymes are indicated in parentheses. As for the representatives of the other clades, the genes involved in this pathway have been assigned by in silico analysis, and they are listed in the following order: clade B, Moumouvirus australiensis (Ma) and Moumouvirus maliensis (Mm); clade C, Megavirus chilensis (Mg); clade D, Tupanvirus deep ocean (L or R depending on the coding sense of the gene); clade E, Cotonvirus japonicus (ORF).
